sn-glycerol 3-phosphate(2-) (Homo sapiens): relations recorded in Recon X
Pathway Commons derived these pairs by rule from the database's reactions. Any PMIDs belong to those reactions, and may not test the pair.

sn-glycerol 3-phosphate(2-) is produced from choline alfoscerate [PMID 14702039, 18667693]; glycerol [PMID 7987308, 15845384]; glycerone phosphate(2-) [PMID 7772607, 11385633, 16460752, 17045662, 19666841].
sn-glycerol 3-phosphate(2-) is used to produce 1-octadec-9-enoylglycero-3-phosphate; coenzyme A(4-) [PMID 12573444, 17170135, 17389595, 18238778, 18718904, 19336658]; cytidine 5'-monophosphate(2-) [PMID 10799718, 14702039]; glycerone phosphate(2-) [PMID 7772607, 7821823, 8163052, 8687421, 11385633, 17045662].
sn-glycerol 3-phosphate(2-) reacts with (E)-hexadec-2-enoyl-CoA(4-) [PMID 12573444, 17170135, 17389595]; CDP-diacylglycerol(2-) [PMID 10799718, 14702039]; FAD; arachidonoyl-CoA(4-) [PMID 12573444, 17170135, 17389595]; palmitoyl-CoA(4-) [PMID 12573444, 17170135, 17389595]; stearoyl-CoA(4-) [PMID 12573444, 17170135, 17389595].